EC 1.1.99.36: alcohol dehydrogenase (nicotinoprotein) (BRENDA)
Reaction: ethanol + acceptor = acetaldehyde + reduced acceptor
Class: Oxidoreductases > Acting on the CH-OH group of donors > With unknown physiological acceptors
Synonyms: 4-nitroso-N, N-dimethylaniline-dependent alcohol dehydrogenase, NDMA-ADH, NDMA-dependent alcohol dehydrogenase, np-ADH
KEGG pathways: Fatty acid degradation

Schenkels, P.; De Vries, S.; Straathof, A.J.J. Scope and limitations of the use of nicotinoprotein alcohol dehydrogenase for the coenzyme-free production of enantiopure fine-chemicals (2001), Biocatal. Biotransform., 19, 191-212.
Organisms: Rhodococcus erythropolis
Protein: strain DSM 1069
Substrates and products: acetophenone + 1-propanol <=> ? (4.3% yield, enantiomeric excess of 0.99 for (S)-product chiral secondary alcohol; product: 3.8% yield, enantiomeric excess of 0.99 for (S)-product); acetophenone + cyclohexanol <=> ? (2.8-3.7% yield, depending on the ratio of substrates, enantiomeric excess of 0.95-0.99 for (S)-product chiral secondary alcohol; product: 3.8% yield, enantiomeric excess of 0.99 for (S)-product); acetophenone + ethanol <=> ? (3.8% yield, enantiomeric excess of 0.99 for (S)-product chiral secondary alcohol; product: 3.8% yield, enantiomeric excess of 0.99 for (S)-product); catalyzes the asymmetric reduction of ketones using cheap reductants, such as ethanol, with high stereoselectivity, but the reaction is too slow to obtain good yields
Cofactors: NADH
Application: synthesis (enzyme catalyzes the asymmetric reduction of ketones using cheap reductants, such as ethanol, with high stereoselectivity, but the reaction is too slow to obtain good yields. For developing biotransformations of industrial interest using nicotinoprotein alcohol dehydrogenases, the attention should be focused on enzymes with a higher reactivity towards prochiral ketones and secondary alcohols)

Piersma, S.R.; Visser, A.J.; de Vries, S.; Duine, J.A. Optical spectroscopy of nicotinoprotein alcohol dehydrogenase from Amycolatopsis methanolica: a comparison with horse liver alcohol dehydrogenase and UDP-galactose epimerase (1998), Biochemistry, 37, 3068-3077.
Organisms: Amycolatopsis methanolica
Protein: P80175
Substrates and products: ethanol + N,N-dimethyl-4-nitrosoaniline -> acetaldehyde + 4-(hydroxylamino)-N,N-dimethylaniline
Cofactors: NADH (The NADH absorbance spectrum of nicotinoprotein alcohol dehydrogenase has a maximum at 326 nm. Reduced enzyme-bound pyridine dinucleotide can be reversibly oxidized by acetaldehyde. The fluorescence excitation spectrum for NADH bound to the enzyme has a maximum at 325 nm. Upon excitation at 290 nm, energy transfer from tryptophan to enzyme-bound NADH is negligible. The fluorescence emission spectrum upon excitation at 325 nm for NADH bound to the enzyme has a maximum at 422 nm. The fluorescence lifetime of NADH bound to the nicotinoprotein is very short compared to enzyme-bound NADH complexes, also compared to NADH bound to horse liver alcohol dehydrogenase. The cofactor-protein interaction in the nicotinoprotein alcohol dehydrogenase active site is more rigid and apolar than that in horse liver alcohol dehydrogenase)
Inhibitors (-): Isobutyramide (competitive to N,N-dimethyl-4-nitrosoaniline); trifluoroethanol (nonreactive substrate analogue, competitive to ethanol)
Ki: 0.0016 mM for trifluoroethanol (pH 7.0, 20°C); 0.046 mM for Isobutyramide (pH 7.0, 20°C)

Norin, A.; Piersma, S.R.; Duine, J.A.; Jornvall, H. Nicotinoprotein (NAD+ -containing) alcohol dehydrogenase: structural relationships and functional interpretations (2003), Cell. Mol. Life Sci., 60, 999-1006.
Organisms: Amycolatopsis methanolica
Protein: P80175
Cofactors: NADH (comparison of NADH binding in nicotinoprotein alcohol dehydrogenase and in the conventional alcohol dehydrogenase. Considerable parts of the coenzyme binding in the conventional enzyme are also present in the nicotinoprotein. Alterations in two loop structures affect coenzyme binding and appear to tighten it in the nicotinoprotein model. The positions of residues in a sphere of 3.8 A around the coenzyme template of the nicotinoprotein model reveal the presence of coenzyme interactions additional to those in the conventional structure)
Subunits: x * 38970, calculated
Molecular weight: 38970 Da (x * 38970, calculated)

Van Ophem, P.W.; Van Beeumen, J.; Duine, J.A. Nicotinoprotein [NAD(P)-containing] alcohol/aldehyde oxidoreductases. Purification and characterization of a novel type from Amycolatopsis methanolica (1993), Eur. J. Biochem., 212, 819-826.
Organisms: Amycolatopsis methanolica, Amycolatopsis methanolica NCIB 11946
Protein: P80175 [Amycolatopsis methanolica]
Natural substrates and products: ethanol + N,N-dimethyl-4-nitrosoaniline -> acetaldehyde + 4-(hydroxylamino)-N,N-dimethylaniline [Amycolatopsis methanolica, Amycolatopsis methanolica NCIB 11946]; methanol + N,N-dimethyl-4-nitrosoaniline -> formaldehyde + 4-(hydroxylamino)-N,N-dimethylaniline [Amycolatopsis methanolica, Amycolatopsis methanolica NCIB 11946]
Substrates and products: 1-butanol + N,N-dimethyl-4-nitrosoaniline -> butanaldehyde + 4-(hydroxylamino)-N,N-dimethylaniline [Amycolatopsis methanolica]; 1-butanol + N,N-dimethyl-4-nitrosoaniline -> butanal + 4-(hydroxylamino)-N,N-dimethylaniline [Amycolatopsis methanolica, Amycolatopsis methanolica NCIB 11946]; 1-hexanol + N,N-dimethyl-4-nitrosoaniline -> hexanal + 4-(hydroxylamino)-N,N-dimethylaniline [Amycolatopsis methanolica]; 1-propanol + N,N-dimethyl-4-nitrosoaniline -> propanaldehyde + 4-(hydroxylamino)-N,N-dimethylaniline [Amycolatopsis methanolica]; 2-butanol + N,N-dimethyl-4-nitrosoaniline -> butanone + 4-(hydroxylamino)-N,N-dimethylaniline [Amycolatopsis methanolica]; 2-propanol + N,N-dimethyl-4-nitrosoaniline -> acetone + 4-(hydroxylamino)-N,N-dimethylaniline [Amycolatopsis methanolica]; acetate + N,N-dimethyl-4-nitrosoaniline -> ? + 4-(hydroxylamino)-N,N-dimethylaniline [Amycolatopsis methanolica]; methanol + N,N-dimethyl-4-nitrosoaniline -> formaldehyde + 4-(hydroxylamino)-N,N-dimethylaniline (best substrate) [Amycolatopsis methanolica, Amycolatopsis methanolica NCIB 11946]; enzyme shows formaldehyde dismutase activity producing methylformate when incubated with formaldehyde and methanol [Amycolatopsis methanolica]; no activity with electron acceptors NAD+, NADP+, 3-acetylpyridine adenine dinucleotide, thionicotinamide adenine dinucleotide, phenazine methosulfate, Wurster's Blue, 3-(4,5-dimethylthiazol-2-yl)-2,5-diphenyltetrazoliurn bromide, or cytochrome c [Amycolatopsis methanolica, Amycolatopsis methanolica NCIB 11946]
Cofactors: no cofactor: NADPH [Amycolatopsis methanolica]; NADH (1 mol NADH per mol of enzyme trimer) [Amycolatopsis methanolica]; NADH (tightly bound, but NDMA-dependent alcohol dehydrogenase is unable to use NAD(P)(H) as cofactors) [Amycolatopsis methanolica]
Activators (+): NAD(H) and NADP(H) neither inhibit nor stimulate NDMA-ADH activity [Amycolatopsis methanolica]; no activation by phosphate and ammonium chloride. NAD(H) and NADP(H) do neither inhibit nor stimulate NDMA-ADH activity [Amycolatopsis methanolica]
Inhibitors (-): 1-butanol (substrate inhibition) [Amycolatopsis methanolica]; 1-propanol (substrate inhibition) [Amycolatopsis methanolica]; 2-butanol (substrate inhibition) [Amycolatopsis methanolica]; 2-propanol (substrate inhibition) [Amycolatopsis methanolica]; acetaldehyde (1 mM, 40% inhibition; 40% inhibition at 1 mM, 60% at 2 mM, and 95% at 10 mM) [Amycolatopsis methanolica]; ADP (10% inhibition at 1 mM, 50% at 10 mM) [Amycolatopsis methanolica]; AMP (10% inhibition at 1 mM, 50% at 10 mM) [Amycolatopsis methanolica]; ATP (10% inhibition at 1 mM, 50% at 10 mM) [Amycolatopsis methanolica]; Cu2+ (1 mM, 90% inhibition; 90% inhibition at 1 mM) [Amycolatopsis methanolica]; ethanol (substrate inhibition) [Amycolatopsis methanolica]; Fe2+ (1 mM, 90% inhibition; 90% inhibition at 1 mM) [Amycolatopsis methanolica]; Hg2+ (100% inhibition at 1 mM) [Amycolatopsis methanolica]; KCN (2 mM, 90% inhibition; 90% inhibition at 2 mM) [Amycolatopsis methanolica]; NAD(H) and NADP(H) do neither inhibit nor stimulate NDMA-ADH activity; NAD(H) and NADP(H) neither inhibit nor stimulate NDMA-ADH activity [Amycolatopsis methanolica]; NaN3 (25% inhibition at 2 mM; 2 mM, 25% inhibition) [Amycolatopsis methanolica]; Ni2+ (15% inhibition at 1 mM) [Amycolatopsis methanolica]; Zn2+ (1 mM, 40% inhibition; 40% inhibition at 1 mM) [Amycolatopsis methanolica]
Ki: 0.65 mM for 1-butanol (pH 7.0, 45°C) [Amycolatopsis methanolica]; 4 mM for 1-propanol (pH 7.0, 45°C) [Amycolatopsis methanolica]; 4.4 mM for 2-butanol (pH 7.0, 45°C) [Amycolatopsis methanolica]; 14.5 mM for 2-propanol (pH 7.0, 45°C) [Amycolatopsis methanolica]; 33 mM for ethanol (pH 7.0, 45°C) [Amycolatopsis methanolica]
KM: kinetics [Amycolatopsis methanolica]; 0.0025 mM for 1-butanol (pH 7.0, 45°C) [Amycolatopsis methanolica]; 0.0039 mM for 1-propanol (pH 7.0, 45°C) [Amycolatopsis methanolica]; 0.082 mM for ethanol (pH 7.0, 45°C) [Amycolatopsis methanolica]; 10.1 mM for 2-butanol (pH 7.0, 45°C) [Amycolatopsis methanolica]; 13.4 mM for 2-propanol (pH 7.0, 45°C) [Amycolatopsis methanolica]
Specific activity: 0.003 µmol/min/mg (substrate methanol, pH 7.0, 45°C, extracts of cells grown on ethanol) [Amycolatopsis methanolica]; 0.004 µmol/min/mg (substrate ethanol, pH 7.0, 45°C, extracts of cells grown on ethanol) [Amycolatopsis methanolica]; 0.005 µmol/min/mg (substrate methanol, pH 7.0, 45°C, extracts of cells grown in fed-batch culture on methanol) [Amycolatopsis methanolica]; 0.018 µmol/min/mg (substrate ethanol, pH 7.0, 45°C, extracts of cells grown in fed-batch culture on methanol) [Amycolatopsis methanolica]; 3.1 µmol/min/mg (45°C, pH 7.0, purified enzyme) [Amycolatopsis methanolica]; 3.1 µmol/min/mg (purified enzyme, pH 7.0, 45°C) [Amycolatopsis methanolica]
Subunits: trimer (3 * 39000, SDS-PAGE) [Amycolatopsis methanolica]
Molecular weight: 39000 Da (3 * 39000, SDS-PAGE) [Amycolatopsis methanolica]; 110000 Da (PAGE) [Amycolatopsis methanolica]; 110000 Da (native PAGE) [Amycolatopsis methanolica]; 120000 Da (gel filtration) [Amycolatopsis methanolica]
pH optimum: 7 [Amycolatopsis methanolica]
Temperature optimum: 45 °C [Amycolatopsis methanolica]
Purification: native enzyme 163fold to homogeneity by ammonium sulfate fractionation, hydrophobic interaction chromatography, ultrafiltration, anion exchange and hydroxyapatite chromatography, followed by gel filtration [Amycolatopsis methanolica]
Names used: 4-nitroso-N, N-dimethylaniline-dependent alcohol dehydrogenase [Amycolatopsis methanolica]; NDMA-ADH [Amycolatopsis methanolica]; NDMA-dependent alcohol dehydrogenase [Amycolatopsis methanolica]

Piersma, S.R.; Norin, A.; de Vries, S.; Jornvall, H.; Duine, J.A. Inhibition of nicotinoprotein (NAD+-containing) alcohol dehydrogenase by trans-4-(N,N-dimethylamino)-cinnamaldehyde binding to the active site (2003), J. Protein Chem., 22, 457-461.
Organisms: Amycolatopsis methanolica
Protein: P80175
Metals and ions: Zn2+ (takes part in catalysis)
Inhibitors (-): trans-4-(N,N-dimethylamino)-cinnamaldehyde (inhibition through direct binding to the catalytic zinc ion in a substrate-like geometry. This binding is accompanied by a characteristic red shift of the aldehyde absorbance from 398 nm to 467 nm)
Ki: 0.0016 mM for trans-4-(N,N-dimethylamino)-cinnamaldehyde (uncompetitive inhibition term reflecting binding to the enzyme containing the oxidized coenzyme); 0.0033 mM for trans-4-(N,N-dimethylamino)-cinnamaldehyde (competitive inhibition term with respect to NDMA)
Crystal structure: docking study of trans-4-(N,N-dimethylamino)-cinnamaldehyde to the enzyme model active site. The np-ADH model accommodates the inhibitor in a substrate-like conformation without collision with inner-sphere and secondary sphere residues
Names used: np-ADH